# C1y-C5x:N1a+*-*+O5x:C1x+C1z-C1x+C1z
KEGG reaction class RC03445 (atom-type changes at the reaction centre, the different atoms and the matched atoms)

Substrate-product pairs:
  dTDP-3-methyl-4-oxo-alpha-D-ribopyranose / dTDP-madurosamine

Reactions:
  dTDP-3-methyl-4-oxo-alpha-D-ribopyranose <=> dTDP-madurosamine (R11467)

Pathways:
  Polyketide sugar unit biosynthesis (rn00523)
  Biosynthesis of secondary metabolites (rn01110)

Orthologs:
  aminotransferase (K21337)
